Pathway figure: Figure 2.Metabolites in early adulthood are associated with the cardiovascular phenome and identify pathways central to CVD development
Paper: Comprehensive metabolic phenotyping refines cardiovascular risk in young adults. Venkatesh L. Murthy, et al. Circulation. ;142(22):2110-2127. PMC7880553, F2
Candidate Homo sapiens genes, from OCR of the figure and alias matching: PC, C3, CS, C5

Caption: Figure 2A displays magnitude and significance in linear models of associations with four key parameters reflecting myocardial phenotypes, vascular phenotypes, and fitness (Year 25 coronary calcification [Y25 CAC]; Year 20 exercise tolerance time [Y20 ETT]; Year 25 echocardiographic left ventricular mass by M-mode [Y25 MM LV Mass, indexed as described]; Year 25 global longitudinal strain). Associations for both HILIC and C8 metabolite modes displayed. Beta coefficients displayed here are adjusted for age, sex and race. Red dots signify metabolites statistically significant at a 5% false discovery rate (Benjamini-Hochberg). Of note, metabolites associated with greater strain (positive beta coefficient), greater LV mass, greater calcification, and lower exercise duration (negative beta coefficient) are unfavorable. For example, glutamate was associated with adverse phenotypes across four phenotypes. The full set of associations across the full range of the measured cardiovascular phenome are tabulated in . Figure 2B displays a Venn diagram of metabolites significantly associated with four groups of phenotypes: fitness (treadmill time), vascular calcification (ln(CAC + 1) at year 25 or ln(AAC + 1) at year 25), LV mass (by either 2D or M-mode) and LV strain (longitudinal or circumferential).“Vascular Ca.” indicates vascular calcification. Figure 2C display the results of pathway analysis. Figure 2C shows set analysis of enriched pathways from 6 sets of HILIC metabolite-linked genes. The heatmap color gradient is based on the -log10(empirically determined FDR value) of the pathway analysis results for the genes linked to each of the HILIC metabolites sets (columns).
